Phosphodiesterases in the Liver as Potential Therapeutic Targets of Cirrhotic Portal Hypertension
Phosphodiesterases in the Liver as Potential Therapeutic Targets of Cirrhotic Portal Hypertension. Wolfgang Kreisel, et al. Int J Mol Sci. 2020 Sep;21(17):6223. PMC7503357, Figure 1

The nitric oxide-cyclic guanosine monophosphate (NO-cGMP) pathway, a regulator of sinusoidal tone (adapted from Schaffner []).(A):Regulation of sinusoidal tone in healthy livers: the activation of the NO-cGMP pathway takes place once NO is generated by eNOS in sinusoidal endothelial cells and diffuses into the neighboring hepatic stellate cells, where it binds to the enzyme sGC. The following activation of sGC, in turn, catalyzes the conversation of GTP to cGMP. cGMP, an intracellular second messenger, triggers distinct downstream signaling effects, which eventually exert vasodilation. As a negative feedback mechanism, rising cGMP concentrations initiate the activation of the enzyme PDE-5 which mediates cGMP inactivation. (B): Disturbed regulation of sinusoidal tone in liver cirrhosis: altered expression of key enzymes in the NO-cGMP pathway lead to reduced cGMP concentrations and thus sinusoidal constriction. (C): Effects of PDE-5 inhibitors in liver cirrhosis: application of PDE-5 inhibitors lead to a normalization of cGMP concentrations and thus sinusoidal dilation. (↑ increased expression; ↑↑ markedly increased expression; ↓ decreased concentration; ⊥ inhibition).
